Organism: Psychrobacter cryohalolentis (strain ATCC BAA-1226 / DSM 17306 / VKM B-2378 / K5)

Sub-pathway: lipid IV(A) from (3R)-3-hydroxytetradecanoyl-[acyl-carrier-protein] and UDP-N-acetyl-alpha-D-glucosamine
Step 1 of 6: Acyl-[acyl-carrier-protein]--UDP-N-acetylglucosamine O-acyltransferase, gene lpxA (Pcryo_1705), UniProt Q1QA21, EC 2.3.1.129
  a (3R)-hydroxyacyl-[ACP] + UDP-N-acetyl-alpha-D-glucosamine = a UDP-3-O-[(3R)-3-hydroxyacyl]-N-acetyl-alpha-D-glucosamine + holo-[ACP] [RHEA:67812]
  Location: Cytoplasm
  Function: Involved in the biosynthesis of lipid A, a phosphorylated glycolipid that anchors the lipopolysaccharide to the outer membrane of the cell.
  Evidence for the pathway: by sequence model
Step 2 of 6: UDP-3-O-acyl-N-acetylglucosamine deacetylase, gene lpxC (Pcryo_2026), UniProt Q1Q950, EC 3.5.1.108
  a UDP-3-O-[(3R)-3-hydroxyacyl]-N-acetyl-alpha-D-glucosamine + H2O = a UDP-3-O-[(3R)-3-hydroxyacyl]-alpha-D-glucosamine + acetate [RHEA:67816]
  Cofactors: Zn(2+)
  Function: Catalyzes the hydrolysis of UDP-3-O-myristoyl-N-acetylglucosamine to form UDP-3-O-myristoylglucosamine and acetate, the committed step in lipid A biosynthesis.
  Evidence for the pathway: by sequence model
Step 6 of 6: Tetraacyldisaccharide 4'-kinase, gene lpxK (Pcryo_1063), UniProt Q1QBV9, EC 2.7.1.130
  a lipid A disaccharide + ATP = a lipid IVA + ADP + H(+) [RHEA:67840]
  Function: Transfers the gamma-phosphate of ATP to the 4'-position of a tetraacyldisaccharide 1-phosphate intermediate (termed DS-1-P) to form tetraacyldisaccharide 1,4'-bis-phosphate (lipid IVA).
  Evidence for the pathway: by sequence model

Pathway: lipid IV(A) biosynthesis (glycolipid biosynthesis) in Psychrobacter cryohalolentis (strain ATCC BAA-1226 / DSM 17306 / VKM B-2378 / K5).
